Reaction: CO2 (MNXM13) + a long-chain alkane (MNXM728966) = hnu (MNXM517) + a long-chain fatty acid (MNXM726856)
Not balanced or not checked.

The same reaction in each source database:
- Rhea: a long-chain fatty acid + hnu + H(+) = a long-chain alkane + CO2

Names: fatty acid photodecarboxylase
EC numbers: 4.1.1.106 (fatty acid photodecarboxylase)
Source identifiers: Rhea 18969
MetaNetX MNXR165991
